Glycerol degradation via glycerol kinase pathway in Streptococcus pyogenes serotype M5 (strain Manfredo)

Class: Polyol metabolism

Sub-pathway: sn-glycerol 3-phosphate from glycerol
Step 1 of 1: Glycerol kinase, gene glpK (SpyM50409), UniProt A2RD27, EC 2.7.1.30
  glycerol + ATP = sn-glycerol 3-phosphate + ADP + H(+) [RHEA:21644]
  Regulation: Activated by phosphorylation and inhibited by fructose 1,6-bisphosphate (FBP).
  Function: Key enzyme in the regulation of glycerol uptake and metabolism. Catalyzes the phosphorylation of glycerol to yield sn-glycerol 3-phosphate.
  Evidence for the pathway: by sequence model
